Reaction catalysed:
- a 1-O-(1Z-alkenyl)-sn-glycero-3-phosphocholine + an acyl-CoA = a 1-O-(1Z-alkenyl)-2-acyl-sn-glycero-3-phosphocholine + CoA
Rhea reactions: a 1-O-(1Z-alkenyl)-sn-glycero-3-phosphocholine + an acyl-CoA = a 1-O-(1Z-alkenyl)-2-acyl-sn-glycero-3-phosphocholine + CoA (RHEA:10344)
Pathways recorded on its proteins:
- Lipid metabolism; phospholipid metabolism (8)

Swiss-Prot proteins (8 in 4 organisms):
- Danio rerio (Zebrafish) (Brachydanio rerio): lpcat1 (Q1LWG4), lpcat2 (Q502J0)
- Homo sapiens (Human): LPCAT1 (Q8NF37), LPCAT2 (Q7L5N7)
- Mus musculus (Mouse): Lpcat1 (Q3TFD2), Lpcat2 (Q8BYI6)
- Rattus norvegicus (Rat): Lpcat1 (Q1HAQ0), Lpcat2 (P0C1Q3)

This is EC 2.3.1.25, plasmalogen synthase.
Class: Transferases (EC 2.-.-.-) > Acyltransferases (EC 2.3.-.-) > Transferring groups other than amino-acyl groups (EC 2.3.1.-)
Comments:
- Formerly EC 2.3.1.104.
